MNXR157525: reaction in the MetaNetX namespace

Reaction: Crotonyl-CoA (MNXM1092738) + CO2 (MNXM13) = Glutaconyl-CoA (MNXM1092997)
Not balanced or not checked.
Compounds:
- Crotonyl-CoA (MNXM1092738; biggM:ctncoa)
- CO2 (MNXM13; chebi:16526), CO2, charge 0, SMILES O=C=O
- Glutaconyl-CoA (MNXM1092997; biggM:gccoa)

The same reaction in each source database:
- BiGG GCCL: CO2 CO2 + Crotonyl-CoA = Glutaconyl-CoA
